RHEA:86563: D-erythrose 4-phosphate + phosphate + NAD(+) = (2R,3R)-1,4-bisphosphoerythronate + NADH + H(+)

Participants:
- D-erythrose 4-phosphate [D-erythrose 4-phosphate(2−)]: CHEBI:16897; formula C4H7O7P, charge -2; SMILES O=C[C@H](O)[C@H](O)COP(=O)([O-])[O-]
- phosphate [hydrogenphosphate]: CHEBI:43474; formula HO4P, charge -2; SMILES O=P([O-])([O-])O
- NAD(+) [NAD(1−)]: CHEBI:57540; formula C21H26N7O14P2, charge -1; SMILES NC(=O)c1ccc[n+]([C@@H]2O[C@H](COP(=O)([O-])OP(=O)([O-])OC[C@H]3O[C@@H](n4cnc5c(N)ncnc54)[C@H](O)[C@@H]3O)[C@@H](O)[C@H]2O)c1
- (2R,3R)-1,4-bisphosphoerythronate [(2R,3R)-1,4-bisphosphoerythronate(4-)]: CHEBI:746941; formula C4H6O11P2, charge -4
- NADH [NADH(2−)]: CHEBI:57945; formula C21H27N7O14P2, charge -2; SMILES NC(=O)C1=CN([C@@H]2O[C@H](COP(=O)([O-])OP(=O)([O-])OC[C@H]3O[C@@H](n4cnc5c(N)ncnc54)[C@H](O)[C@@H]3O)[C@@H](O)[C@H]2O)C=CC1
- H(+) [hydron]: CHEBI:15378; formula H, charge 1; SMILES [H+]
Status: approved, chemically balanced.

Enzymes curated in Swiss-Prot (16 proteins, 16 organisms):
- Oryctolagus cuniculus (Rabbit): GAPDH, Glyceraldehyde-3-phosphate dehydrogenase (P46406; experimental; PMID:27294321)
- Bos taurus (Bovine): GAPDH, Glyceraldehyde-3-phosphate dehydrogenase (P10096; by similarity)
- Canis lupus familiaris (Dog) (Canis familiaris): GAPDH, Glyceraldehyde-3-phosphate dehydrogenase (Q28259; by similarity)
- Cavia porcellus (Guinea pig): GAPDH, Glyceraldehyde-3-phosphate dehydrogenase (P70685; by similarity)
- Cricetulus griseus (Chinese hamster) (Cricetulus barabensis griseus): GAPDH, Glyceraldehyde-3-phosphate dehydrogenase (P17244; by similarity)
- Felis catus (Cat) (Felis silvestris catus): GAPDH, Glyceraldehyde-3-phosphate dehydrogenase (Q9N2D5; by similarity)
- Homo sapiens (Human): GAPDH, Glyceraldehyde-3-phosphate dehydrogenase (P04406; by similarity)
- Jaculus orientalis (Greater Egyptian jerboa): Glyceraldehyde-3-phosphate dehydrogenase, muscle (P80534; by similarity)
- Mesocricetus auratus (Golden hamster): GAPDH, Glyceraldehyde-3-phosphate dehydrogenase (P51640; by similarity)
- Mus musculus (Mouse): Gapdh, Glyceraldehyde-3-phosphate dehydrogenase (P16858; by similarity)
- Mustela putorius furo (European domestic ferret) (Mustela furo): GAPDH, Glyceraldehyde-3-phosphate dehydrogenase (A3FKF7; by similarity)
- Ovis aries (Sheep): GAPDH, Glyceraldehyde-3-phosphate dehydrogenase (Q28554; by similarity)
- Pongo abelii (Sumatran orangutan) (Pongo pygmaeus abelii): GAPDH, Glyceraldehyde-3-phosphate dehydrogenase (Q5RAB4; by similarity)
- Rattus norvegicus (Rat): Gapdh, Glyceraldehyde-3-phosphate dehydrogenase (P04797; by similarity)
- Spermophilus citellus (European ground squirrel) (Citellus citellus): GAPDH, Glyceraldehyde-3-phosphate dehydrogenase (Q4KYY3; by similarity)
- Sus scrofa (Pig): GAPDH, Glyceraldehyde-3-phosphate dehydrogenase (P00355; by similarity)

Literature: PMID:27294321
